Published model iCB925: Nitrogen metabolism
Organism: an organism that the file does not name
5 reactions and 5 genes.
The model file names no subsystems; reactions are grouped by the subsystem or pathway that their identifiers have in BiGG, VMH, KEGG or MetaCyc, so a group may be only a fragment of its pathway.

1. Allantoinase, EC 3.5.2.5
   alltn + h2o ⇌ alltt + h  (cytoplasm)
   Genes: Cbei_1970

2. Allophanate hydrolase, EC 3.5.1.54
   allphn + h2o + 3 h → 2 co2 + 2 nh4  (cytoplasm)
   Genes: Cbei_2756 or Cbei_2757

3. Carboxylic acid dissociation
   h2co3 ⇌ co2 + h2o  (cytoplasm)
   Genes: Cbei_4425

4. Nitrite reductase (NADH)
   4 h + 3 nadh + no2 → h2o + 3 nad + nh4oh  (cytoplasm)
   Genes: Cbei_3019

5. Nitrite reductase (NADPH), EC 1.7.1.4
   4 h + 3 nadph + no2 → h2o + 3 nadp + nh4oh  (cytoplasm)
   Genes: Cbei_3019

Genes: Cbei_1970, Cbei_2756, Cbei_2757, Cbei_4425, Cbei_3019